Pathway figure: Targeting 5-lipoxygenase (5-LOX) and cyclooxygenase-2 (COX-2) for colorectal cancer prevention and treatment
Paper: Lipoxygenase and Cyclooxygenase Pathways and Colorectal Cancer Prevention. Chinthalapally V. Rao, et al. Curr Colorectal Cancer Rep. ;8(4):316-324. PMC3535427, F1
Text mining of the figure suggests these Homo sapiens genes: LOX, MT-CO1, LTA, LTB

Caption: Targeting 5-lipoxygenase (5-LOX) and cyclooxygenase-2 (COX-2) for colorectal cancer prevention and treatment. Arachidonic acid is produced from membrane phospholipids as part of a major pathway involved in pain and inflammation. Arachidonic acid is further metabolized by lipoxygenase and cyclooxygenase pathways. Among lipoxygenases, 5-LOXs produce leukotrienes, which play major roles in inflammation and gastrointestinal (GI) damage and contribute to protumorigenic conditions. One of the leukotrienes is converted to lipoxin A4 through 15-lipoxygenase and helps in resolving inflammatory conditions; it exhibits antitumorigenic activity. The cyclooxygenase pathway produces prostaglandin H2 (PGH2), which serves as a substrate for conversion to various other prostaglandins. Many prostaglandins and thromboxanes have proinflammatory and prothrombotic effects, leading to increased risk of potentially fatal cardiovascular events. COX cyclooxygenase, 5-HETE 5-(S)-hydroxyeicosatetraenoic acid, 5-HPETE 5-(S)-hydroperoxyeicosatetraenoic acid, LTA4 leukotriene A4, LTB4 leukotriene B4, LTC4 leukotriene C4, LXA4 lipoxin A4, PGD2 prostaglandin D2, PGE2 prostaglandin E2, PGF2 prostaglandin F2 , PGI2 prostacyclin, TXA2 thromboxane A2
